MNXR154962: Transport of Prostaglandin A2, Lactate Antiport

Reaction: (S)-lactate [side 1] + prostaglandin A2 [side 2] = (S)-lactate [side 2] + prostaglandin A2 [side 1]
Mass and charge balanced. Transport between compartments.

The same reaction in each source database:
- BiGG C05953t (Transport of Prostaglandin A2, Lactate Antiport): L-Lactate [cytosol] + Prostaglandin A2 [extracellular] = L-Lactate [extracellular] + Prostaglandin A2 [cytosol]
